MNXR200845: reaction in the MetaNetX namespace

Reaction: (3R)-[(10S)-11-epoxyfarnesyl]-2,3,5-trimethyl-6-oxido-4-oxocyclohexa-1,5-diene-1-carboxylate (MNXM1128833) + CO2 (MNXM13) + succinate (MNXM25) = 2-oxoglutarate (MNXM1368744) + (3R)-3-farnesyl-6-hydroxy-2,3,5-trimethyl-4-oxocyclohexa-1,5-diene-1-carboxylate (MNXM163181) + O2 (MNXM735438)
Mass and charge balanced.
Compounds:
- (3R)-[(10S)-11-epoxyfarnesyl]-2,3,5-trimethyl-6-oxido-4-oxocyclohexa-1,5-diene-1-carboxylate (MNXM1128833; chebi:167682), C25H34O5, charge -2, SMILES CC1=C([O-])C(C(=O)[O-])=C(C)[C@@](C)(C/C=C(\C)CC/C=C(\C)CC[C@@H]2OC2(C)C)C1=O
- CO2 (MNXM13; chebi:16526), CO2, charge 0, SMILES O=C=O
- succinate (MNXM25; chebi:30031), C4H4O4, charge -2, SMILES O=C([O-])CCC(=O)[O-]
- 2-oxoglutarate (MNXM1368744; chebi:16810), C5H4O5, charge -2, SMILES O=C([O-])CCC(=O)C(=O)[O-]
- (3R)-3-farnesyl-6-hydroxy-2,3,5-trimethyl-4-oxocyclohexa-1,5-diene-1-carboxylate (MNXM163181; chebi:131857), C25H34O4, charge -2, SMILES CC(C)=CCC/C(C)=C/CC/C(C)=C/C[C@@]1(C)C(=O)C(C)=C([O-])C(C(=O)[O-])=C1C
- O2 (MNXM735438; chebi:15379), O2, charge 0, SMILES O=O

The same reaction in each source database:
- Rhea 67036: (3R)-3-farnesyl-6-hydroxy-2,3,5-trimethyl-4-oxocyclohexa-1,5-diene-1-carboxylate + 2-oxoglutarate + O2 = (3R)-[(10S)-11-epoxyfarnesyl]-2,3,5-trimethyl-6-oxido-4-oxocyclohexa-1,5-diene-1-carboxylate + succinate + CO2
